# Filaminast (USAN/INN)
KEGG drug D04185

[Properties]
- Formula: C15H20N2O4
- Exact mass: 292.1423
- Mol weight: 292.33

[Efficacy]
- Antiasthmatic, Phosphodiesterase IV inhibitor

[Targets]
- PDE4

[Pathways of the targets]
- cAMP signaling pathway (hsa04024)

[Classification]
- Target-based classification of drugs > Enzymes > Hydrolases (EC3) > Phosphodiesterases > PDE4

[Cross-references]
- CAS: 141184-34-1
- PubChem: 47206131
- PDB-CCD: FIL[PDBj]
- LigandBox: D04185
